5a-Pregnane-3,20-dione
Organism: Homo sapiens

Receptors in cell-cell communication lists:
PGR (Progesterone receptor): listed by MEBOCOST, MetaLinksDB; metabolite nuclear receptor; metabolite activation
GPBAR1 (G protein-coupled bile acid receptor 1): listed by MetaLinksDB; metabolite binding; score 403